MNXR177253: abietadienol,NADPH:oxygen oxidoreductase (18-hydroxylating)

Reaction: H(+) (MNXM1) + abieta-7,13-dien-18-ol (MNXM731892) + O2 (MNXM735438) + NADPH (MNXM738702) = abieta-7,13-dien-18,18-diol (MNXM3524) + NADP(+) (MNXM5) + H2O (WATER)
Mass and charge balanced.
Compounds:
- H(+) (MNXM1; mnx:PROTON), H, charge 1, SMILES [H+]
- abieta-7,13-dien-18-ol (MNXM731892; chebi:29510), C20H32O, charge 0, SMILES CC(C)C1=CC2=CC[C@H]3[C@](C)(CO)CCC[C@]3(C)[C@H]2CC1
- O2 (MNXM735438; chebi:15379), O2, charge 0, SMILES O=O
- NADPH (MNXM738702; chebi:57783), C21H26N7O17P3, charge -4, SMILES NC(=O)C1=CN([C@@H]2O[C@H](COP(=O)([O-])OP(=O)([O-])OC[C@H]3O[C@@H](N4C=NC5=C4N=CN=C5N)[C@H](OP(=O)([O-])[O-])[C@@H]3O)[C@@H](O)[C@H]2O)C=CC1
- abieta-7,13-dien-18,18-diol (MNXM3524; chebi:63668), C20H32O2, charge 0, SMILES CC(C)C1=CC2=CC[C@@H]3[C@](C)(CCC[C@@]3(C)C(O)O)[C@H]2CC1
- NADP(+) (MNXM5; chebi:58349), C21H25N7O17P3, charge -3, SMILES NC(=O)C1=CC=C[N+]([C@@H]2O[C@H](COP(=O)([O-])OP(=O)([O-])OC[C@H]3O[C@@H](N4C=NC5=C4N=CN=C5N)[C@H](OP(=O)([O-])[O-])[C@@H]3O)[C@@H](O)[C@H]2O)=C1
- H2O (WATER; mnx:WATER), H2O, charge 0, SMILES [H]O[H]

The same reaction in each source database:
- ModelSEED rxn24967 (abietadienol,NADPH:oxygen oxidoreductase (18-hydroxylating); CYP720B1; PtAO; RXN-8508.c; abietadienol hydroxylase): NADPH + O2 + H+ + Abietol = H2O + NADP + abietadiene-diol
- ModelSEED rxn39992: NADPH + O2 + H+ + Abietol = H2O + NADP + Abieta-7,13-dien-18,18-diol
